Curated chemical-gene interactions, Comparative Toxicogenomics Database
Organism: Homo sapiens

The compound results in increased activity of protein:
- ESR1 (PMID 26139245)
- ESR2 (PMID 25106122)

Interactions in context:
- the compound inhibits the reaction [TGFA protein results in increased phosphorylation of AKT1 protein] (PMID 35007301)

Effects on cell and tissue processes:
- 4-(2-phenyl-5,7-bis(trifluoromethyl)pyrazolo(1,5-a)pyrimidin-3-yl)phenol inhibits the reaction [the compound inhibits the reaction [TGFA protein results in increased cell migration]], in Hepatocytes, Cell Line, Tumor (PMID 35007301)
- the compound inhibits the reaction [TGFA protein results in increased cell migration], in Hepatocytes, Cell Line, Tumor (PMID 35007301)
- the compound results in increased positive regulation of intracellular estrogen receptor signaling pathway, in Ovary, Cell Line, Tumor (PMID 26139245)
- Fulvestrant inhibits the reaction [the compound results in increased positive regulation of intracellular estrogen receptor signaling pathway], in Ovary, Cell Line, Tumor (PMID 26139245)

Compound: ERB 041 (MeSH C478102)
